RGS3: innate immunity interactions
Curated in InnateDB. Organism: Homo sapiens.

- APP interacts with RGS3 (physical association). protein array, PMID 21832049
- Complex of 10 interactors (physical association). anti tag coimmunoprecipitation, epithelial cell, embryonic kidney cell line, PMID 21903422
- EGR1 interacts with RGS3 (physical association; RGS3 dna). chromatin immunoprecipitation assay, prostate cancer cell line, PMID 19032775